NMT2, N-myristoyltransferase 2 (Homo sapiens)

Lipid-related gene in the LIPID MAPS Proteome Database (LMP002865). Gene ID 9397. UniProt O60551.

Synonyms: -
Alternate names: glycylpeptide N-tetradecanoyltransferase 2; NMT 2; type II N-myristoyltransferase; peptide N-myristoyltransferase 2; myristoyl-CoA:protein N-myristoyltransferase 2; glycylpeptide N-tetradecanoyltransferase 2 variant 3
Map Location: 10p13
EC Number: 2.3.1.97
Summary: N-myristoyltransferase (NMT) catalyzes the reaction of N-terminal myristoylation of many signaling proteins. It transfers myristic acid from myristoyl coenzyme A to the amino group of a protein's N-terminal glycine residue. Biochemical evidence indicates the presence of several distinct NMTs, varying in apparent molecular weight and /or subcellular distribution. The predicted 498-amino acid of human NMT2 protein shares 77% and 96% sequence identity with human NMT1 and mouse Nmt2 comprise two distinct families of N-myristoyltransferases. [provided by RefSeq, Jul 2008]
Catalytic Activity: Tetradecanoyl-CoA + glycylpeptide = CoA + N- tetradecanoylglycylpeptide.
Function: Adds a myristoyl group to the N-terminal glycine residue of certain cellular and viral proteins.
Similarity: Belongs to the NMT family.
Subcellular Location: Cytoplasm.
Reactome pathways: Inactivation, recovery and regulation of the phototransduction cascade; Membrane binding and targetting of GAG proteins; The phototransduction cascade; Visual phototransduction
GO function: catalytic activity (TAS); glycylpeptide N-tetradecanoyltransferase activity (IEA)
GO process: intracellular transport of virus (TAS); N-terminal protein myristoylation (IEA); phototransduction, visible light (TAS); protein lipoylation (TAS); regulation of rhodopsin mediated signaling pathway (TAS); rhodopsin mediated signaling pathway (TAS); viral process (TAS); viral protein processing (TAS); virion assembly (TAS)
GO component: cytoplasm (IDA); cytosol (TAS); Golgi apparatus (IDA); plasma membrane (IDA)
Domains: Acyl-CoA N-acyltransferase; Myristoyl-CoA:protein N-myristoyltransferase; Myristoyl-CoA:protein N-myristoyltransferase, C-terminal; Myristoyl-CoA:protein N-myristoyltransferase, N-terminal; Myristoyl-CoA:protein N-myristoyltransferase, conserved site